Exploring the Molecular Mechanism of Liuwei Dihuang Pills for Treating Diabetic Nephropathy by Combined Network Pharmacology and Molecular Docking
Exploring the Molecular Mechanism of Liuwei Dihuang Pills for Treating Diabetic Nephropathy by Combined Network Pharmacology and Molecular Docking. Gaoxiang Wang, et al. Evid Based Complement Alternat Med. 2021;2021:7262208. PMC8452392, F7

AGE-RAGE signaling pathway in diabetic complications. The pink nodes are the common targets of DN and LDP, and the blue nodes are others in the pathway.

Candidate Homo sapiens genes, from OCR of the figure and alias matching: EGR1, JAK2, BAX, PIM1, CDK4, AGT, CPD, TF, SELE, MMP2, SMAD4, SMAD2, SMAD3
Candidate Mus musculus genes, from OCR of the figure and alias matching: Jak2, Bax, Cdk4, ras, Agt, Cpd, Sele, Mmp2, Smad4, Smad2, Smad3
